setd5 (ZFIN:ZDB-GENE-080523-1)
Organism: Danio rerio
Type: Gene Ontology causal activity model

Annotated activities:
- setd5 acts causally upstream of or within heart development [mutant phenotype: PMID 25533962]
- setd5 acts causally upstream of or within larval locomotory behavior [mutant phenotype: PMID 25533962]